PLPPR2 (Homo sapiens): relations recorded in HumanCyc
Pathway Commons derived these pairs by rule from the database's reactions. Any PMIDs belong to those reactions, and may not test the pair.

PLPPR2 catalyses a step that follows the step catalysed by GPLD1; NAPEPLD [PMID 16527816]; PLD1 [PMID 20359546]; PLD2; PLD3; PLD4; PLD6.
PLPPR2 catalyses a step that precedes the step catalysed by CEPT1 [PMID 10191259]; DAGLA [PMID 14610053]; DAGLB [PMID 14610053]; LIPE [PMID 8812477]; SELENOI [PMID 17132865].